Automatic matches of the figure's words to Homo sapiens gene names (unchecked): XDH, XK, RPE
Automatic matches of the figure's words to Mus musculus gene names (unchecked): Xdh, Xk, Rpe, pk, Acc, Tal

Caption: Metabolic pathways of xylose assimilation in yeast. The oxidative pentose phosphate pathway is highlighted in dark blue, and the non-oxidative pentose pathway is shown in light blue. Abbreviations: ACC, Acetyl-CoA carboxylase; ACL, ATP-citrate lyase; ADH, alcohol dehydrogenase; ADP, adenosine diphosphate; ATP, adenosine triphosphate;1,3-BPG, 1,3-bisphosphoglycerate; CO2, carbon dioxide; DAG, diacylglycerol; DHAP, dihydroxyacetone phosphate; F6P, fructose-6-phosphate; F-1,6-BP, Fructose 1,6-bisphosphate; FAS, fatty acid synthase; FFA, free fatty acids; G6P, glucose-6-phosphate; G3P, glycerol-3-phosphate; GA3P, glyceraldehyde-3-phosphate; G6PD, glucose 6-phosphate dehydrogenase; 6PGL, 6-phosphogluconolactonase; 6PGD, 6-phosphogluconate dehydrogenase; RPI, ribose-5-phosphate isomerase; R LPA, lysophosphatidic acid; NAD, nicotinamide adenine dinucleotide; 2PG, 2-phosphoglycerate; 3PG, 3-phosphoglycerate; PA, phosphatidic acid; PEP, phosphoenolpyruvate; PK, phosphoketolase; PPP, pentose phosphate pathway; PTA, phosphotransacetylase; Pyr, pyruvate; Pyr DH, pyruvate dehydrogenase; RPE, ribulose 5-phosphate 3-epimerase; RPI, ribose-5-phosphate isomerase; TAG, triacylglycerol; TAL, transaldolase; TCA, tricarboxylic acid cycle; TKL, transketolase; XD, xylonate dehydratase; XDH, xylitol dehydrogenase; XI, xylose isomerase; XK, xylulose kinase; XR, xylose reductase.
Paper: Exploring Yeast Diversity to Produce Lipid-Based Biofuels from Agro-Forestry and Industrial Organic Residues. Marta N. Mota, et al. J Fungi (Basel). 2022 Jul;8(7):687. PMC9315891, F3
Pathway figure: Exploring Yeast Diversity to Produce Lipid-Based Biofuels from Agro-Forestry and Industrial Organic Residues
